L-tryptophan biosynthesis in Synechococcus sp. (strain ATCC 27144 / PCC 6301 / SAUG 1402/1) (Anacystis nidulans)

Class: Amino-acid biosynthesis

Sub-pathway: L-tryptophan from chorismate
Step 2 of 5: Anthranilate phosphoribosyltransferase, gene trpD (syc1969_d), UniProt Q5N0L1, EC 2.4.2.18
  N-(5-phospho-beta-D-ribosyl)anthranilate + diphosphate = 5-phospho-alpha-D-ribose 1-diphosphate + anthranilate [RHEA:11768]
  Cofactors: Mg(2+)
  Function: Catalyzes the transfer of the phosphoribosyl group of 5-phosphorylribose-1-pyrophosphate (PRPP) to anthranilate to yield N-(5'-phosphoribosyl)-anthranilate (PRA).
  Evidence for the pathway: by sequence model
Step 3 of 5: N-(5'-phosphoribosyl)anthranilate isomerase, gene trpF (syc1108_c), UniProt Q5N322, EC 5.3.1.24
  N-(5-phospho-beta-D-ribosyl)anthranilate = 1-(2-carboxyphenylamino)-1-deoxy-D-ribulose 5-phosphate [RHEA:21540]
  Evidence for the pathway: by sequence model
Step 4 of 5: Indole-3-glycerol phosphate synthase, gene trpC (syc0353_d), UniProt Q5N575, EC 4.1.1.48
  1-(2-carboxyphenylamino)-1-deoxy-D-ribulose 5-phosphate + H(+) = (1S,2R)-1-C-(indol-3-yl)glycerol 3-phosphate + CO2 + H2O [RHEA:23476]
  Evidence for the pathway: by sequence model
Step 5 of 5: Tryptophan synthase alpha chain, gene trpA (syc1106_d), UniProt Q5N324, EC 4.2.1.20
  (1S,2R)-1-C-(indol-3-yl)glycerol 3-phosphate + L-serine = D-glyceraldehyde 3-phosphate + L-tryptophan + H2O [RHEA:10532]
  Function: The alpha subunit is responsible for the aldol cleavage of indoleglycerol phosphate to indole and glyceraldehyde 3-phosphate.
  Evidence for the pathway: by sequence model
